Pathway figure: Melatonin protects against blood-brain barrier damage by inhibiting the TLR4/ NFKB signaling pathway after LPS treatment in neonatal rats
Paper: Melatonin protects against blood-brain barrier damage by inhibiting the TLR4/ NF-κB signaling pathway after LPS treatment in neonatal rats. Yingying Hu, et al. Oncotarget. 2017 May 9;8(19):31638-31654. PMC5458236, F9

Caption: Glial activation and TLR4/NF-κB inflammation signaling pathway were two mutually potentiating mechanisms leading to BBB disruption in hypoxic-ischemic and inflammatory (HII) injury of the developing brain. TLR4/NF-κB signaling pathway-induced inflammation activation contributed to ECs and pericytes damage after HII, which was inhibited by melatonin.
